# Alternative initiation
Organism: Homo sapiens
Source: UniProt keyword, keyword

Members (164):
1. ALDH9A1, ANXA4, APOBEC3A, ARID1B, ASDURF, ASNSD1, ASPRV1, B4GALT1, BAG1, BARGIN, BLOC1S1, BRCA1, BST2, CASP5, CAV1, CAV2, CCDC9B, CD74, CDK11A, CDK11B, CEBPA, CEBPB, CES2, CHST2, CHURC1, CMPK1, COG5, COMT, COQ2, CRYBA1, CTNND1, CTSL, DDIT3, DDX17, DDX25, DDX31, DNPEP, DOK1, DPH1, DTNBP1, DUSP11, EED, EGLN2, EIF4G1, ELOA, ELP5, ENO1, EPM2A, ERBB2, FAHD1
2. FASTK, FEN1, FGF2, FH, FLRT1, FPGS, FSTL3, FUT4, GABRR2, GARS1, GATA1, GATA6, GBA1, GEMIN2, GNA12, GOLM1, GPX4, GSN, GSR, GTF2A1, H2BW1, H2BW2, HAGH, HCK, HGSNAT, HLTF, IFT81, IGF2BP2, JMJD4, KCNA3, KCNE4, KCTD11, KRTCAP2, LAP3, LEUTX, LIG3, LILRB2, MAP3K8, MCEMP1, MDFIC, MIEF1, MISFA, MLYCD, MSRA, MTLN, MYC, MYCBPAP, NELFB, NELFCD, NFATC1
3. NFE4, NFS1, NOD2, NR3C1, NTHL1, NUDT1, ORAI1, PABPC5, PANK2, PDE10A, PDXP, PEG10, PHF14, PIF1, PIM1, PLPPR4, POU3F2, PRDM2, PRDX5, PRNP, PTEN, PTPRE, PTPRJ, RARS1, RBM10, RBM15, RENBP, REXO2, RGS2, RPS6KB1, RPUSD3, RTN2, SAP18, SELL, SETSIP, SH3BP1, SKIDA1, SLA2, SLC1A5, SLC35A4, SLC4A11, SLC4A1AP, SP3, SPAAR, SPAST, STARD3NL, STX5, TAF1, TAF12, TALDO1
4. TAP1, TMCO1, TMEM181, TMEM80, TNFRSF8, TNRC6C, TOP6BL, UBA1, UCHL1, USP18, VEGFA, VHL, WT1, YWHAB